# PDE4A
Organism: Homo sapiens
Identifier: P27815
Protein name: 3',5'-cyclic-AMP phosphodiesterase 4A

Regulation collected from pathway and interaction resources:
- LYN (Tyrosine-protein kinase Lyn) acts on PDE4A [HPRD, PhosphoPoint; PMID 10206997, 12810716]
- MAPKAPK2 (MAP kinase-activated protein kinase 2) inhibits PDE4A [SIGNOR, iPTMnet; PMID 21323643]
- Signalling regulators without a cited paper, each activates PDE4A: LGALS8 [Wang]
- Signalling regulators without a cited paper, each acts on PDE4A: PRKACA [PhosphoSite, iPTMnet, phosphoELM]
- hsa-miR-26b-5p targets the mRNA of PDE4A [miRTarBase; PMID 26493444]
- Phosphorylation at Ser145 by PRKACA [PhosphoSite, phosphoELM]
- Phosphorylation at Ser152 by MAPKAPK2 [SIGNOR; PMID 21323643]
- Binding partners, no direction known: PDE4A [HINT, HPRD; PMID 17727341, 22223051, 11566027]

Intercellular roles and location: intracellular, receptor
NetPath pathways: Follicle-stimulating hormone (FSH)